Free fatty acid receptors
Organism: Homo sapiens
Source: HGNC, mainclass

Members (4):
FFAR1, FFAR2, FFAR3, FFAR4